Murein Biosynthesis in Escherichia coli O157:H7 str. Sakai
Subsystem of iECs_1301, a genome-scale metabolic model of Escherichia coli O157:H7 str. Sakai. It holds 15 reactions and 10 genes.

reaction | equation | compartment | EC | gene rule | PMID
MPTG: Murein polymerizing transglycosylase | 2 Undecaprenyl-diphospho-N-acetylmuramoyl-(N-acetylglucosamine)-L-ala-D-glu-meso-2,6-diaminopimeloyl-D-ala-D-ala [cytosol] -> 2 H+ [cytosol] + Two linked disacharide pentapeptide murein units (uncrosslinked, middle of chain) [periplasm] + 2 Undecaprenyl diphosphate [cytosol] | several | - | (ECs4238 and ECs1447) or (ECs0153 and ECs1447) or (ECs1447 and ECs3385) | -
MCTP1App: Murein crosslinking transpeptidase 1A:(A2pm->D-ala) (periplasm) | Two linked disacharide pentapeptide murein units (uncrosslinked, middle of chain) -> D-Alanine + Two disacharide linked murein units, pentapeptide crosslinked tetrapeptide (A2pm->D-ala) (middle of chain) | periplasm | - | ECs0088 or ECs0673 or ECs0153 or ECs4238 | -
MDDCP1pp: Murein D,D-carboxypeptidase (murein5px4p) (periplasm) | H2O + Two disacharide linked murein units, pentapeptide crosslinked tetrapeptide (A2pm->D-ala) (middle of chain) -> D-Alanine + Two disacharide linked murein units, tetrapeptide corsslinked tetrapeptide (A2pm->D-ala) (middle of chain) | periplasm | 3.4.16.4 | ECs0670 or ECs4061 or ECs0919 or ECs2812 | -
MLDCP1App: Murein L,D-carboxypeptidase (murein5px4p) (periplasm) | H2O + Two disacharide linked murein units, pentapeptide crosslinked tetrapeptide (A2pm->D-ala) (middle of chain) -> D-Alanyl-D-alanine + Two disacharide linked murein units, tripeptide crosslinked tetrapeptide (A2pm->D-ala) (middle of chain) | periplasm | 3.4.17.13 | - | -
MCTP1Bpp: Murein crosslinking transpeptidase 1B:(A2pm->A2pm) (periplasm) | Two linked disacharide pentapeptide murein units (uncrosslinked, middle of chain) -> D-Alanyl-D-alanine + Two disacharide linked murein units, pentapeptide corsslinked tripeptide (A2pm->A2pm) (middle of chain) | periplasm | - | ECs0153 or ECs4238 | -
MLDCP3App: Murein L,D-carboxypeptidase (murein5px3p) (periplasm) | H2O + Two disacharide linked murein units, pentapeptide corsslinked tripeptide (A2pm->A2pm) (middle of chain) -> D-Alanyl-D-alanine + Two disacharide linked murein units, tripeptide crosslinked tripeptide (A2pm->A2pm) (middle of chain) | periplasm | 3.4.17.13 | - | -
MDDCP3pp: Murein D,D-carboxypeptidase (murein5p5p) (periplasm) | H2O + Two linked disacharide pentapeptide murein units (uncrosslinked, middle of chain) -> D-Alanine + Two linked disacharide pentapeptide and tetrapeptide murein units (uncrosslinked, middle of chain) | periplasm | 3.4.16.4 | ECs0670 or ECs4061 or ECs0919 or ECs2812 | -
MDDCP4pp: Murein D,D-carboxypeptidase (murein5p4p) (periplasm) | H2O + Two linked disacharide pentapeptide and tetrapeptide murein units (uncrosslinked, middle of chain) -> D-Alanine + Two linked disacharide tetrapeptide murein units (uncrosslinked, middle of chain) | periplasm | 3.4.16.4 | ECs0670 or ECs4061 or ECs0919 or ECs2812 | -
MLDCP1Bpp: Murein L,D-carboxypeptidase (murein4p4p) (periplasm) | H2O + Two linked disacharide tetrapeptide murein units (uncrosslinked, middle of chain) -> D-Alanine + Two linked disacharide tetrapeptide and tripeptide murein units (uncrosslinked, middle of chain) | periplasm | 3.4.17.13 | - | -
MLDCP2Bpp: Murein L,D-carboxypeptidase (murein4p3p) (periplasm) | H2O + Two linked disacharide tetrapeptide and tripeptide murein units (uncrosslinked, middle of chain) -> D-Alanine + Two linked disacharide tripeptide murein units (uncrosslinked, middle of chain) | periplasm | 3.4.17.13 | - | -
MPTG2: Murein polymerizing transglycosylase 2 (three linked units) | Two linked disacharide pentapeptide murein units (uncrosslinked, middle of chain) [periplasm] + Undecaprenyl-diphospho-N-acetylmuramoyl-(N-acetylglucosamine)-L-ala-D-glu-meso-2,6-diaminopimeloyl-D-ala-D-ala [cytosol] -> H+ [cytosol] + Three linked disacharide pentapeptide murein units (uncrosslinked, middle of chain) [periplasm] + Undecaprenyl diphosphate [cytosol] | several | - | (ECs4238 and ECs1447) or (ECs0153 and ECs1447) or (ECs1447 and ECs3385) | -
MCTP2App: Murein crosslinking transpeptidase 1A:(A2pm->D-ala) (periplasm) | Three linked disacharide pentapeptide murein units (uncrosslinked, middle of chain) -> 2 D-Alanine + Three disacharide linked murein units (pentapeptide crosslinked tetrapeptide (A2pm->D-ala) tetrapeptide corsslinked tetrapeptide (A2pm->D-ala)) (middle of chain) | periplasm | - | ECs0088 or ECs0673 or ECs4238 or ECs0153 | -
MDDCP2pp: Murein D,D-carboxypeptidase (murein5px4px4p) (periplasm) | H2O + Three disacharide linked murein units (pentapeptide crosslinked tetrapeptide (A2pm->D-ala) tetrapeptide corsslinked tetrapeptide (A2pm->D-ala)) (middle of chain) -> D-Alanine + Three disacharide linked murein units (tetrapeptide crosslinked tetrapeptide (A2pm->D-ala) & tetrapeptide corsslinked tetrapeptide (A2pm->D-ala)) (middle of chain) | periplasm | 3.4.16.4 | ECs0670 or ECs4061 or ECs0919 or ECs2812 | -
MLDCP2App: Murein L,D-carboxypeptidase (murein5p5p) (periplasm) | H2O + Two linked disacharide pentapeptide murein units (uncrosslinked, middle of chain) -> D-Alanyl-D-alanine + Two linked disacharide pentapeptide and tripeptide murein units (uncrosslinked, middle of chain) | periplasm | 3.4.17.13 | - | -
MDDCP5pp: Murein D,D-carboxypeptidase (murein5p3p) (periplasm) | H2O + Two linked disacharide pentapeptide and tripeptide murein units (uncrosslinked, middle of chain) -> D-Alanine + Two linked disacharide tetrapeptide and tripeptide murein units (uncrosslinked, middle of chain) | periplasm | 3.4.16.4 | ECs0670 or ECs4061 or ECs0919 or ECs2812 | -

Genes: ECs0088, ECs0673, ECs0153, ECs4238, ECs0670, ECs4061, ECs0919, ECs2812, ECs1447, ECs3385